# PROCR
Organism: Homo sapiens

Complexes listed under this subunit:
PROCR_F2R: F2R, PROCR [CellChatDB]
PROC x2, PROCR x2 [PDB; PDB:3jtc, PDB:1lqv]
PROCR x2 [PDB; PDB:7okt, PDB:4v3d, PDB:6sny, PDB:7oks]